Pathway figure: Predicted protein-protein interactions in aSyn pathology: hypothesis and bioinformatic analysis
Paper: Protein-Protein Interactions in Alpha-Synuclein Biogenesis: New Potential Targets in Parkinson’s Disease. Sarah M. Hernandez, et al. Front Aging Neurosci. 2020;12:72. PMC7092629, F2
Possible Homo sapiens genes, matched automatically to the figure's text: SNAP25, GOSR2, ENSA, STX5, RAB3A, EIF5A, STXBP1, AP1B1, SNRNP200, AP2A1, AP2M1, RAB5A, MT-ND2, RPS14, EFTUD2, SYN1, SLC25A11, HTT, SYT2, HNRNPA3, ATP5F1A, UQCRB, ATP5F1C, RPS3, DDX1, TOMM22, EIF2S1, LAMP2, PARK7, SLC25A3, UQCRFS1, SYP, STX1A, EEF1A1, SLC25A22, RPS23, UQCR10, PINK1, SNCAIP, WDFY3, LRRK2, UQCRC1, ATP5PB, UQCRQ, UQCRC2, FKBP4, HSPA5, SLC25A13, ATP6V0A1, SLC25A12, SNCA, ATP6V1A, HMGB2, POLR2L, ATP6V1B2, HMGB1, SMARCA2, HSPB8, SAP30BP, PPIB, PPIL3, MEF2D, POLR2H, SIAH1, NEDD4, HSPD1, RNF10, FKBP3, HSPA8, TAF7, NEDD4L, ELK1, CCT2, PRPF19, TFAM, P3H1, CBX4, PDIA2, HSPA1B, HERC5, FBXW7, ATP6V0D1, UBC, UBB, STUB1, PRKN, DNAJB1, SIAH2

Caption: Predicted protein-protein interactions in aSyn pathology: hypothesis and bioinformatic analysis. (A) Conceptual model of aSyn pathology induced by loss of co-translational and post-translational interactions due to mutations in aSyn or omission of partners. (B) Prediction of aSyn protein-protein interaction during biogenesis. Ingenuity Pathway Analysis (IPA) software (Qiagen) was used to analyze possible aSyn interactions and pathways. aSyn gene SNCA was selected as the primary molecule (shown in the center). The initial analysis revealed 474 interacting proteins. The pathway was trimmed to only show proteins that are complexes, enzymes, kinases, phosphatases, groups, transcription regulators, translation regulators, transmembrane receptors, or transporters. Two-hundred and seventy-eight interacting proteins remained and were filtered based on their major functions. Functions examined are those involved in transcription (yellow), translation (green) folding/trafficking (blue), modification (purple), secretion (orange), mitochondrial (pink), and degradation (red). One-hundred and two interacting proteins remained. All filtering was done to specifically analyze the protein-protein interactions involved in aSyn biogenesis.
